Protein Tyrosine Phosphatases: Mechanisms in Cancer
Protein Tyrosine Phosphatases: Mechanisms in Cancer. Vignesh Sivaganesh, et al. Int J Mol Sci. 2021 Dec;22(23):12865. PMC8657787, F1

PTPs that regulate the JAK-STAT pathway. The mechanism of some PTPs influence the JAK-STAT or STAT-CCL5 pathway. For a more in-depth discussion of the mechanism of action for each PTP, refer to . Adapted from “Cytokine Signaling through the JAK-STAT Pathway”, by BioRender.com (accessed on 28 September 2021). Retrieved from https://app.biorender.com/biorender-templates (accessed on 28 September 2021).

Possible Homo sapiens genes, matched automatically to the figure's text: PTPRD, PTPN2, XIAP, CCL5
Possible Mus musculus genes, matched automatically to the figure's text: Ptprd, Ptpn2, Xiap, Ccl5
